# probable ATP-binding component of ABC transporter (PA2408)

Organism: Pseudomonas aeruginosa PAO1
Location: Cytoplasmic Membrane
Specific function: ATP binding, ATPase activity

## Gene Ontology
Function: ATP binding; ATPase activity